Bioactive nanotherapeutic trends to combat triple negative breast cancer
Bioactive nanotherapeutic trends to combat triple negative breast cancer. Pallabita Chowdhury, et al. Bioact Mater. 2021 Oct;6(10):3269-3287. PMC7970221, F1

Schematic illustration of various treatment strategies for TNBC. Conventional strategies with chemotherapeutic agents (doxorubicin, paclitaxel, and cisplatin), targeted strategies includes specific pathway inhibitors, immunotherapies, and nanotechnology (drug loaded nanoparticles or antibody drug conjugates).

Automatic matches of the figure's words to Homo sapiens gene names (unchecked): AR, CDK4, CDK6
Automatic matches of the figure's words to Mus musculus gene names (unchecked): Ar, Cdk4, Cdk6, Nano
